PCBP3 (poly(rC) binding protein 3)
Signalling relations curated in SPIKE. Organism: Homo sapiens.

- Interacts with: ERCC5 (IP) [PMID 16713569]; BLOC1S1 (IP) [PMID 16713569]; NOVA2 (IP) [PMID 16713569]; SAP18 (Y2H) [PMID 17145710]; TNIK (Y2H) [PMID 17145710]; ARF6 (Y2H) [PMID 17145710]; NOVA1 (IP) [PMID 16713569]; MED6 (IP) [PMID 16713569]; MCC (Y2H) [PMID 17145710]; SIRT4 (IP) [PMID 16713569]; UBE2K (IP) [PMID 16713569]; RNPS1 (Y2H) [PMID 17145710]; PTBP1 (IP) [PMID 16713569]; PTBP2 (IP) [PMID 16713569]; RPL19 (IP) [PMID 16713569]